Organism: Mus musculus
Source: miRTarBase
Content: experimentally tested microRNA to target interactions; genes are those of the organism named

Weak evidence from HITS-CLIP, PMID 21258322 (5):
Ddx27, Gpr180, Ncan, Nucleolin, Prpf31

Weak evidence from HITS-CLIP, PMID 23142080 (5):
Cpox Arb2a Zic4 Pm20d2 Itga9

Weak evidence from HITS-CLIP, PMID 25083871 (3):
Nsg2, Epas1, Abca5

microRNA: mmu-miR-5120
